Organism: Homo sapiens
Source: CORUM
Cell line: HEK293 cells
Purification: coimmunoprecipitation
Reference: PMID 26039167

Subunits (2):
- KCND3 (potassium voltage-gated channel subfamily D member 3): A-type voltage-gated potassium channel KCND3
- KCNIP4 (potassium voltage-gated channel interacting protein 4): Kv channel-interacting protein 4

Complex: KCND3-KCNIP4(splice variant 4) complex
Synonyms: Kv4.3- KChIP4a complex
Functions: voltage-gated potassium channel activity; voltage-gated potassium channel complex; potassium ion transmembrane transport; regulation of potassium ion transmembrane transport
